Organism: Homo sapiens

Regulation collected from pathway and interaction resources:
1. AR (Androgen receptor) regulates transcription of [this gene product] [HTRIdb; PMID 20610535]

Intercellular roles and location: intracellular

Target: TRMT1L
Identifier: Q7Z2T5
Protein name: tRNA (guanine(27)-N(2))-dimethyltransferase